EC 3.2.1.196: limit dextrin alpha-1,6-maltotetraose-hydrolase (BRENDA)
Reaction: Hydrolysis of (1->6)-alpha-D-glucosidic linkages to branches with degrees of polymerization of three or four glucose residues in limit dextrin.
Class: Hydrolases > Glycosylases > Glycosidases, i.e. enzymes that hydrolyse O- and S-glycosyl compounds
Synonyms: GDE, GlgX, GlgX protein, glycogen debranching enzyme, isoamylase-type debranching enzyme
MetaCyc pathways: glycogen degradation I

Song, H.N.; Jung, T.Y.; Park, J.T.; Park, B.C.; Myung, P.K.; Boos, W.; Woo, E.J.; Park, K.H. Structural rationale for the short branched substrate specificity of the glycogen debranching enzyme GlgX (2010), Proteins, 78, 1847-1855.
Organisms: Escherichia coli
Protein: glgX (P15067)
Natural substrates and products: phosphorylase-limit dextrin + H2O -> ? (the enzyme hydrolyzes alpha-1,6-glycosidic linkages of phosphorylase-limit dextrin containing only three or four glucose subunits)
Substrates and products: G3-beta-cyclodextrin + H2O -> ?; G4-beta-cyclodextrin + H2O -> ?; G4-beta-cyclodextrin + H2O -> ? (GlgX shows substrate specificity for G4 phosphorylase-limit dextrin); no activity towards G2-beta-cyclodextrin and G5-beta-cyclodextrin; no activity with G2- and G5-beta-cyclodextrin
KM: 0.15 mM for G4-beta-cyclodextrin (in 50 mM sodium phosphate buffer (pH7.0) at 37°C); 1.51 mM for G3-beta-cyclodextrin (in 50 mM sodium phosphate buffer (pH7.0) at 37°C)
kcat: 38 s-1 for G3-beta-cyclodextrin (in 50 mM sodium phosphate buffer (pH7.0) at 37°C); 41.7 s-1 for G4-beta-cyclodextrin (in 50 mM sodium phosphate buffer (pH7.0) at 37°C)
Crystal structure: hanging drop vapor diffusion method, using 0.2 M sodium citrate, 47% (v/v) MPD, 4% (v/v) PEG 3350, and HEPES (pH 8.0) buffer; hanging drop vapor diffusion method, using 0.2 M sodium citrate, 47% (w/v) 2-methyl-2,4-pentanediol, 4% (w/v) PEG 3350, and HEPES (pH 8.0) buffer
Cloning: expressed in Escherichia coli MC1061 cells
Purification: Ni-NTA column chromatography and Superdex 200 gel filtration
Names used: GDE; GlgX; glycogen debranching enzyme

Song, H.; Jung, T.; Park, J.; Park, B.; Myung, P.; Boos, W.; Woo, E.; Park, K. Structural ratio-rials for the short branched substrato specificity of the glycogen debranching enzyme GlgX (2010), Proteins Struct. Funct. Bioinform., 78, 1847-1855.
Organisms: Escherichia coli
Protein: glgX (P15067) (member of glycosyl hydrolase 13 family)
Substrates and products: beta-cyclodextrin-alpha-1,6-linked maltopentaose + H2O -> beta-cyclodextrin + maltopentaose; beta-cyclodextrin-alpha-1,6-linked maltotetraose + H2O -> beta-cyclodextrin + maltotetraose; beta-cyclodextrin-alpha-1,6-linked maltotriose + H2O -> beta-cyclodextrin + maltotriose
KM: 0.15 mM for beta-cyclodextrin-alpha-1,6-linked maltotetraose (pH 7, 37°C); 1.5 mM for beta-cyclodextrin-alpha-1,6-linked maltotriose (pH 7, 37°C)
kcat: 38 s-1 for beta-cyclodextrin-alpha-1,6-linked maltotriose (pH 7, 37°C); 41.7 s-1 for beta-cyclodextrin-alpha-1,6-linked maltotetraose (pH 7, 37°C)
Crystal structure: to 2.25 A resolution. Structure reveals a monomer consisting of three major domains with high structural similarity to the subunit of TreX, the oligomeric bifunctional glycogen debranching enzyme from Sulfolobus. In the overlapping substrate binding groove, conserved residues Leu270, Asp271, and Pro208 block the cleft, yielding a shorter narrow GlgX cleft compared to that of TreX. Residues 207-213 form a unique helical conformation that is observed in both GlgX and TreX, possibly distinguishing GDEs from isoamylases and pullulanases
Names used: GlgX

Suzuki, E.; Umeda, K.; Nihei, S.; Moriya, K.; Ohkawa, H.; Fujiwara, S.; Tsuzuki, M.; Nakamura, Y. Role of the GlgX protein in glycogen metabolism of the cyanobacterium, Synechococcus elongatus PCC 7942 (2007), Biochim. Biophys. Acta, 1770, 763-773.
Organisms: Synechococcus elongatus, Synechococcus elongatus PCC 6803
Function: malfunction (disruption of the glgX gene results in the enhanced fluctuation of glycogen content in the cells during light-dark cycles of the culture) [Synechococcus elongatus]
Subunits: x * 78956, calculated from amino acid sequence [Synechococcus elongatus]
Molecular weight: 78956 Da (x * 78956, calculated from amino acid sequence) [Synechococcus elongatus]
Cloning: expressed in the glgX mutant of Synechocystis elongatus PCC 7942 [Synechococcus elongatus]
Names used: GlgX protein [Synechococcus elongatus]; isoamylase-type debranching enzyme [Synechococcus elongatus]

Oliveira, L.R.; Marcelino, F.C.; Barcellos, F.G.; Rodrigues, E.P.; Megias, M.; Hungria, M. The nodC, nodG, and glgX genes of Rhizobium tropici strain PRF 81 (2010), Funct. Integr. Genomics, 10, 425-431.
Organisms: Rhizobium tropici, Rhizobium tropici PRF 81
Expression: up-regulated (maximum gene transcription is observed after 5 min of incubation with seed exudates (50.29fold) whereas in the presence of naringenin a 2.88fold increase is observed after 8 h of incubation) [Rhizobium tropici]
Names used: GlgX [Rhizobium tropici]

Dauvillee, D.; Kinderf, I.S.; Li, Z.; Kosar-Hashemi, B.; Samuel, M.S.; Rampling, L.; Ball, S.; Morell, M.K. Role of the Escherichia coli glgX gene in glycogen metabolism (2005), J. Bacteriol., 187, 1465-1473.
Organisms: Escherichia coli, Escherichia coli BW25113
Substrates and products: the isoamylase-type debranching enzyme shows high specificity for hydrolysis of chains consisting of three or four glucose residues [Escherichia coli, Escherichia coli BW25113]
Function: metabolism (the enzyme is predominantly involved in glycogen catabolism by selectively debranching the polysaccharide outer chains that were previously recessed by glycogen phosphorylase) [Escherichia coli]
Subunits: x * 76000, His6-tagged enzyme, SDS-PAGE [Escherichia coli]
Molecular weight: 76000 Da (x * 76000, His6-tagged enzyme, SDS-PAGE) [Escherichia coli]
Cloning: expressed in Escherichia coli BL21AI cells [Escherichia coli]
Purification: Ni-NTA agarose column chromatography [Escherichia coli]
Names used: GlgX [Escherichia coli]; isoamylase-type debranching enzyme [Escherichia coli]

Seibold, G.M.; Eikmanns, B.J. The glgX gene product of Corynebacterium glutamicum is required for glycogen degradation and for fast adaptation to hyperosmotic stress (2007), Microbiology, 153, 2212-2220.
Organisms: Corynebacterium glutamicum, Corynebacterium glutamicum ATCC 13032
Natural substrates and products: phosphorylase-limit dextrin -> maltodextrin + ? [Corynebacterium glutamicum, Corynebacterium glutamicum ATCC 13032]
Substrates and products: amylopectin + H2O -> maltose [Corynebacterium glutamicum, Corynebacterium glutamicum ATCC 13032]; glycogen + H2O -> maltose + ? [Corynebacterium glutamicum, Corynebacterium glutamicum ATCC 13032]; soluble starch + H2O -> maltose + ? [Corynebacterium glutamicum, Corynebacterium glutamicum ATCC 13032]
Function: malfunction (inactivation of glgX leads to slower growth and to a higher intracellular glycogen pool throughout growth, when compared to those in the parental strain) [Corynebacterium glutamicum]; physiological function (the enzyme is required for glycogen degradation and for fast adaptation to hyperosmotic stress) [Corynebacterium glutamicum]
Subunits: homotetramer (4 * 110000, His6-tagged enzyme, SDS-PAGE) [Corynebacterium glutamicum]
Molecular weight: 110000 Da (4 * 110000, His6-tagged enzyme, SDS-PAGE) [Corynebacterium glutamicum]; 417000 Da (native enzyme, gel filtration) [Corynebacterium glutamicum]
Thermal stability: 95 °C (the His6-tagged enzyme is inactivated by incubation at 95°C for 10 min) [Corynebacterium glutamicum]
Cloning: expressed in Escherichia coli ER2566 cells [Corynebacterium glutamicum]
Purification: HisTrap column chromatography and Superdex 200 gel filtration [Corynebacterium glutamicum]
Names used: GlgX [Corynebacterium glutamicum]

Shetty, P. Glucoamylase from the predacious fungus Arthrobotrys conoides a cationic enzyme with high debranching activity and raw starch digestibility (2016), Appl. Biochem. Microbiol., 52, 176-182 .
Organisms: Arthrobotrys conoides
Substrates and products: amylopectin + H2O -> ?; glycogen + H2O -> ?; raw starch + H2O -> ?; starch + H2O -> ?
KM: for amylopectin (KM value 0.056 mg/ml, pH 7.0, 25°C); for glycogen (KM value 0.062 mg/ml, pH 7.0, 25°C); for starch (KM value 0.065 mg/ml, pH 7.0, 25°C)
Subunits: monomer (1 * 83500 SDS-PAGE)
Molecular weight: 87000 Da (gel filtration)
pH optimum: 5.4-5.8
pH stability: 4.8-9
Thermal stability: 40 °C (stable for 30 min); 45 °C (1 h, 59% residual activity)
Purification: purification from culture filtrate